LIMS2 (LIM and senescent cell antigen-like domains 2)
Signalling relations curated in SPIKE. Organism: Homo sapiens.

Interacts with: ILK (IP) [PMID 16189514]; HIPK3 (Y2H) [PMID 15231748]